Target: CDKN2D
Organism: Homo sapiens
Identifier: P55273
Protein name: Cyclin-dependent kinase 4 inhibitor D

Regulation collected from pathway and interaction resources:
FOXO3 (Forkhead box protein O3) activates CDKN2D [ACSN, SPIKE; PMID 10783894, 11094066, 11154281, 11283613, 11994454, 15084260, 15509806, 16288288, 17646672, 17936558, 17940099, 18644865, 19380174, 20673124, 21613825, 21708191, 9308237, 17873901]
FOXO1 (Forkhead box protein O1) acts on CDKN2D [ACSN, SPIKE; PMID 10783894, 11094066, 11154281, 11283613, 11994454, 15084260, 15668399, 17646672, 17936558, 17940099, 19380174, 20673124, 21613825, 21708191, 9308237, 17873901]
MYC (Myc proto-oncogene protein) inhibits CDKN2D [ACSN, SPIKE; PMID 10373560, 10504341, 11283613, 12738781, 15095404, 17558397, 17873522, 17936558, 19815509, 19901969, 20551172, 21406394, 9308237, 9312026, 17093053]
CDK6 (Cyclin-dependent kinase 6) acts on CDKN2D [BioGRID, DIP, HINT, HPRD, HuRI, IntAct, Lit-BM-17, PhosphoPoint, SPIKE; PMID 9751051, 9751050, 10022865, 33961781, 25416956, 27107012, 31515488, 32296183, 23602568, 26186194, 16713569]
CDK4 (Cyclin-dependent kinase 4) acts on CDKN2D [HINT, HPRD, HuRI, IntAct, PhosphoPoint, SPIKE; PMID 10022865, 25910212, 32707033, 33961781, 7739548, 16189514, 25416956, 27107012, 31515488, 32296183]
MAPK14 (Mitogen-activated protein kinase 14) acts on CDKN2D [PhosphoSite; PMID 19063602, 29531090, 32874495]
CDK2 (Cyclin-dependent kinase 2) activates CDKN2D [HPRD, NetworKIN, PhosphoSite, SIGNOR, iPTMnet, phosphoELM; PMID 17570479, 22558186]
PRKCA (Protein kinase C alpha type) activates CDKN2D [SIGNOR, iPTMnet; PMID 22558186]
RARA (Retinoic acid receptor alpha) acts on CDKN2D [SPIKE; PMID 16322758]
Signalling regulators without a cited paper, each activates CDKN2D: ATM, ATR, CHEK2, PRKDC [Wang]
Signalling regulators without a cited paper, each acts on CDKN2D: CDK1 [PhosphoSite]; PRKACA [PhosphoSite, iPTMnet]
E2F1 (Transcription factor E2F1) induces transcription of CDKN2D [ExTRI, NTNU.Curated; PMID 21765927, 22476863]
DNMT3A (DNA (cytosine-5)-methyltransferase 3A) represses transcription of CDKN2D [SIGNOR; PMID 26350239]
FOXO1 (Forkhead box protein O1) induces transcription of CDKN2D [KEGG, SIGNOR, TFactS, TFe, DoRothEA confidence A; PMID 17873901]
FOXO3 (Forkhead box protein O3) induces transcription of CDKN2D [KEGG, TFactS, TFe, DoRothEA confidence A; PMID 17873901]
PAX6 (Paired box protein Pax-6) induces transcription of CDKN2D [Pavlidis2021; PMID 17157287]
SP1 (Transcription factor Sp1) regulates transcription of CDKN2D [FANTOM4, RegNetwork, TRED, DoRothEA confidence A; PMID 15107822]
SP3 (Transcription factor Sp3) regulates transcription of CDKN2D [FANTOM4, RegNetwork, TRED, DoRothEA confidence A; PMID 15107822]
STAT3 (Signal transducer and activator of transcription 3) induces transcription of CDKN2D [ExTRI, NTNU.Curated, TFactS; PMID 10779764]
hsa-miR-451a targets the mRNA of CDKN2D [miRTarBase; PMID 26019450, 34112884]
Small molecules without a cited paper, each acts on CDKN2D: 451668, 5352062 [CancerDrugsDB]
Phosphorylation at Ser66 by MAPK14 [PhosphoSite]
Phosphorylation at Ser76 by CDK2 [HPRD, KEA, PhosphoSite, SIGNOR, phosphoELM; PMID 17570479, 22558186]; PRKCA [SIGNOR; PMID 22558186]; CDK1 [PhosphoSite]
Phosphorylation at Thr141 by PRKCA [SIGNOR; PMID 22558186]; CDK2 [SIGNOR; PMID 22558186]; PRKACA [PhosphoSite]
Binding partners, no direction known: CDKN1A [SPIKE; PMID 17287518]; FOXO6 [KEGG]; HSD17B14 [HuRI, IntAct; PMID 25416956, 27107012, 32296183]; INCA1 [HuRI, IntAct; PMID 25416956, 31515488, 32296183]; NR4A2 [HuRI, IntAct; PMID 31515488, 32296183]; TBC1D17 [HPRD, SPIKE; PMID 16189514]

Intercellular roles and location: intracellular